Data on one enzyme class from the literature (BRENDA) (part 18 of 21)
Reaction: colominic acid + H2O = sialic acid + lactose

Stability:
- albumin 0.3 mg/ml protects the enzyme, 50-85% (NH4)2SO4 fraction is stable for at least three years to freezing; Clostridium perfringens [Cassidy 1966]
- incubation with 0.1% (w/v) RapiGest results in almost complete loss of enzyme activity; influenza A virus [Sultana 2014]
- incubation with 0.1% (w/v) RapiGest results in approximately 80% loss of enzyme activity; influenza A virus [Sultana 2014]
- intralysosomal sialidase is stabilized by leupeptin, bovine serum albumin and divalent cations such as Mn2+, Ca2+, Mg2+; Rattus norvegicus [Miyagi 1984]
- labile towards freezing and thrawing; Actinomyces viscosus, Homo sapiens, Rattus norvegicus, Macrobdella sp., Oryctolagus cuniculus [Teufel 1989, Michalski 1986, Miyagi 1984, Thomas 1979, Tallman J.F.; Brady 1973, Chou 1994, Chen 1994]
- stable to freezing; Homo sapiens [Waters 1994]
- the enzyme activity is not influenced by 0.1% (w/v) RapiGest; influenza B virus [Sultana 2014]
- the enzyme is unstable upon freezing at -20°C, 50% loss of activity after one cycle of freezing-thawing; Homo sapiens [Tringali 2004]

Storage:
- -20°C; Rattus norvegicus [Baricos 1986]
- -20°C, 0.1 M KCN, six months; Clostridium perfringens [Nees 1975]
- -20°C, 1 week, 20% of initial activity remains, no loss in activity after 3 weeks when 5% albumin is added; Bacteroides fragilis [Tanaka 1992]
- -20°C, 10% glycerol, 1 mM DTT, 0.2 mM 2-deoxy-2,3-didehydro-N-acetylneuraminic acid at least two months; Bos taurus [Hata 1998]
- -20°C, freeze-dried, 2 months in 50 mM sodium acetate buffer, pH 5 or in 50 mM potassium buffer, pH 6.5; Oryctolagus cuniculus [Srivastava 1977]
- -20°C, one week, 20% loss in activity; Homo sapiens [Michalski 1986]
- -20°C, over 4 months in 10% glycerol; Macrobdella sp. [Chou 1994]
- -20°C, over a year; Arthrobacter sp. [Wang 1978]
- -20°C, pellet no loss in activity up to a month; Homo sapiens [Meyer 1981]
- -20°C, purified enzyme, sodium acetate, pH 4.5, stable for 1 year; Patiria pectinifera [Iriyama 2000]
- -20°C, several months; Pseudomonas aeruginosa [Leprat 1980]
- -20°C, two months; Bos taurus [Gatt 1969]
- -70°C, 3 months; Cricetulus griseus [Warner 1993]
- -70°C, after 48 h inactivated; Homo sapiens [Thomas 1979]
- -80°C, 3 weeks, 60% of initial activity remains; Bacteroides fragilis [Tanaka 1992]
- -80°C, one month; Rattus norvegicus [Miyagi 1986]
- -80°C, stable for 1 year; Homo sapiens [Tringali 2004]
- -80°C, storage of liver over a year, no loss in activity; Homo sapiens [Meyer 1981]
- 0°C, 8 h, totally inactivated; Rattus norvegicus [Miyagi 1984]
- 4°C; unidentified influenza virus [Rafelson Jr 1966]
- 4°C, 0.1 M acetate buffer, pH 5; Actinomyces viscosus [Teufel 1989]
- 4°C, 1 year; Tritrichomonas mobilensis [Babal 1995]
- 4°C, 2 days without any loss in activity; Oryctolagus cuniculus [Chen 1994]
- 4°C, 24 h, 30 to 40% loss in activity; Homo sapiens [Michalski 1986]
- 4°C, 3 weeks; Pseudomonas aeruginosa [Leprat 1980]
- 4°C, 50% loss of activity after 24 h; Homo sapiens [Tringali 2004]
- 4°C, loss in haemagglutinating activity but not neuraminidase activity; Murine respirovirus [Barnes 1987]
- 4°C, more than two years in albumin; Clostridium perfringens [Cassidy 1966]
- 4°C, purified enzyme, sodium acetate, pH 4.5, stable for 2 months; Patiria pectinifera [Iriyama 2000]
- 4°C, some days; Bos taurus [Preti 1974]

Organic solvents:
- deoxycholate (incubation with 1% (w/v) deoxycholate results in no significant loss of enzyme activity); influenza A virus, influenza B virus [Sultana 2014]

Crystal structure:
- (NH4)2SO4 at 0.65 to 0.7% saturation; Streptococcus pneumoniae [Tanenbaum 1970]
- 56500 Da domain that retains full enzymatic activity, in presence of inhibitor 2-deoxy-2,3-dehydro-N-acetyl neuraminic acid. 2.5 A resolution, space group P212121; Streptococcus pneumoniae [Xu 2008]
- best crystals grow by hanging-drop vapor diffusion by equilibrating a 1 ml drop of protein in buffer (10 mM HEPES pH 7.2, 50 mM ammonium sulfate) with 1 ml reservoir solution containing 2.0-2.5 M ammonium sulfate and suspended over 1 ml reservoir solution. Structure determined at 2.2 A resolution; unidentified influenza virus [Smith 2006]
- carbohydrate-binding module CBM40 of sialidase, showing high affinity for sialic acid and specificity to alpha(2,3), alpha(2,6), and alpha(2,8)-linked sialosides; Vibrio cholerae serotype O1 [Connaris 2009]
- catalytic domain of isoform NanI, to 0.97 A resolution, and complexes with its substrate sialic acid to 0.97A resolution, with transition-state analogue 2-deoxy-2,3-dehydro-N-acetylneuraminic acid to 1.5 A resolution, and with a covalent intermediate formed using a fluorinated sialic acid analogue to 1.2 A resolution; Clostridium perfringens [Newstead 2008]
- comparison of the catalytic cleft plasticity of free and ligand-bound forms of Trypanosoma rangeli sialidase and Trypanosoma cruzi trans-sialidase using molecular dynamics simulations. The Trypanosoma cruzi enzyme has a very flexible, widely open catalytic cleft, mostly due to resiude W312 loop motion, in apo form. In ligan-bound form, the flexibility and solvent exposure is significantly reduced. The Trypanosoma rangeli sialidase maintains a more open catalytic cleft in both apo and holo forms; Trypanosoma cruzi, Trypanosoma rangeli [Demir 2009]
- crystallization of the catalytic domain by sitting-drop vapour-diffusion. Crystals belong to space group P2(1)2(1)2(1) with unit-cell parameters a = 96.98, b = 69.41, c = 72.69 A and one monomer per asymmetric unit. The crystals diffract to at least 0.92 A; Clostridium perfringens [Newstead 2004]
- crystallization of the enzyme alone or in complex with sialic acid, modeling; influenza B virus [Katinger 2004a]
- free enzyme and in complex with N-acetylneuraminic acid or 2,3-dehydro-2-deoxy-N-acetylneuraminic acid, sitting drop vapor diffusion method, using 100 mM HEPES (pH 7.0) and 30% Jeffamine ED-2001 (pH 7.0), at 21°C; Streptococcus pneumoniae [Hsiao 2009]
- free enzyme, sitting drop vapor diffusion method, using 100 mM HEPES (pH 7.0), 5% tacsimate, 7% (w/v) PEG 5000MME, at 21°C; Pseudomonas aeruginosa [Hsiao 2009]
- hanging drop method, high resolution X-ray structures of human sialidase Neu2, in its apo form and in complex with the inhibitor 2-deoxy-2,3-dehydro-N-acetylneuraminic acid. The structure shows the canonical six-blade beta-propeller observed in viral and bacterial sialidases with its active site in a shallow crevice. In the complex structure, the inhibitor lies in the catalytic crevice surrounded by ten amino acids; Homo sapiens [Chavas 2005]
- hanging drop vapor diffusion method, using 20% PEG 6K and 0.1 M bicine, pH 5.0; Pseudomonas aeruginosa [Xu 2009]
- in complex with 2-(cyclohexylamino)ethanesulfonic acid, hanging drop vapor diffusion method, using 20% (w/v) PEG 3350 and 0.2 M ammonium sulfate; Clostridium perfringens [Lee 2017]
- modeling of three-dimensional structures of NEU1, NEU3 and NEU4 based on the crystal structure of NEU2 using a homology modeling program; Homo sapiens [Magesh 2006]
- modeling of three-dimensional structures of NEU3 based on the crystal structure of NEU2 using a homology modeling program; Homo sapiens [Magesh 2006]
- modeling of three-dimensional structures of NEU4 based on the crystal structure of NEU2 using a homology modeling program; Homo sapiens [Magesh 2006]
- molecular dynamics simulation study of inhibitors oseltamivir, zanamivir and peramivir embedded in the catalytic site. In comparison with oseltamivir and zanamivir, peramivir shows strong direct ligand-enzyme hydrogen bonding, less space available in the N1 pocket, and it interacts tightly, via its OH group, with the D51 residue located in the 150-loop region; unidentified influenza virus [Malaisree 2008]
- mutant enzymes in complex with oseltamivir carboxylate, hanging drop vapor diffusion method, mutant I223V: 0.1 M HEPES pH 6.75, 7% (w/v) PEG 8000, mutant S247N: 0.1 M HEPES pH 6.7, 8.5% (w/v) PEG 8000, mutant H275Y: 0.1 M HEPES pH 7.0, 8% (w/v) PEG 8000, mutant I223V/H275Y: 0.1 M HEPES pH 7.0, 7% (w/v) PEG 8000, and mutant S247N/H275Y: 0.1 M HEPES pH 7.5, 5% (w/v) PEG 8000; influenza A virus H1N1 [Pokorna 2018]
- sitting drop vapor diffusion method, using 0.1 M MES monohydrate pH 6.0 and 14% (w/v) polyethylene glycol 4000; H7N9 subtype [Wu 2013]
- sitting drop vapor diffusion method, using 20% (w/v) polyethylene glycol 4000, 0.2 M ammonium citrate tri-basic (pH 7.0) and 0.1 M Tris pH 8.5; Bacteroides thetaiotaomicron [Park 2013]
- sitting drop vapor diffusion method, using 5% (v/v) 2-methyl-2,4-pentanediol, 0.1 M HEPES pH 7.5 and 10% (w/v) polyethylene glycol 10000; H7N9 subtype [Wu 2013]
- three-dimensional structures of the covalent glycosyl-enzyme complexes formed by Trypanosoma rangeli sialidase with two different mechanism-based inactivators at 1.9 A and at 1.7 A resolution; Trypanosoma rangeli [Watts 2006]
- to 1.65 A resolution. Space group C2221, structure refinement could be achieved using corrected or uncorrected diffraction data. In the refinement with uncorrected data, a composite model was built to represent the molecules in the translated and untranslated layers, respectively; unidentified influenza virus [Zhu 2008]
- wild-type and mutant D59A, complexed with 2 mM 3-deoxy-N-acetylneuraminic acid to give a covalent intermediate, in 2 M ammonium sulfate, 100 mM HEPES, pH 8.0, 2%PEG 400, used for microseeding, in 10% PEG 4000, 100 mM Tris-HCl, pH 7.5, and 5% isopropanol, soaking in buffer with 5 mM 2,3-difluoro-sialic acid at 25°C, soaking in buffer containing 10 mM alpha-(2-3)-sialyllactose or 2'(4-methylumbelliferyl)-alpha-D-N-acetylneuraminic acid, freezing and X-ray diffraction structure determination and analysis at 1.6 A; Trypanosoma cruzi [Amaya 2004]
- wild-type and mutants H274Y, N294S, Y252H in complex with oseltamivir. Mutants are resistant to oseltamivir but still strongly inhibited by zanamivir owing to an altered hydrophobic pocket in the active site of the enzyme required for oseltamivir binding; unidentified influenza virus [Collins 2008]

Cloning:
- adenoviral-mediated gene transfer is used to overexpress hNeu3 in the livers of male mice. hepatic Neu3 overexpression improves insulin sensitivity and glucose tolerance through modification of ganglioside composition and peroxisome proliferator-activated receptor gamma signaling; Homo sapiens [Yoshizumi 2007]
- C-terminally HA-tagged enzyme, transient functional overexpression in COS-7 cells, location at the cell surface in the plasma membrane; Mus musculus [Papini 2004]
- COS-7 cells; Bos taurus [Miyagi 1999]
- development of a reverse genetics system for the generation of recombinant viruses of the NDV Anhinga strain; Avian orthoavulavirus 1 [Estevez 2011]
- DNA and amino acid sequence determination and analysis, comparison to other strains; influenza B virus [Katinger 2004a]
- DNA and amino acid sequence determination and analysis, phylogenetic analysis, recombinant expression of His-tagged enzyme in Escherichia coli strain Tuner (DE3); Aspergillus fumigatus [Warwas 2010]
- expressed as GST-fusion protein in Escherichia coli BL21(DE3) cells; Homo sapiens [Mozzi 2012]
- expressed in an insect/baculovirus expression system; H7N9 subtype [Wu 2013]
- expressed in Drosophila melanogaster Schneider S2 cells; influenza A virus H1N1 [Pokorna 2018]
- expressed in Escherichia coli; Escherichia phage K1F [Morley 2009]
- expressed in Escherichia coli BL21 CodonPlus (DE3) cells; Clostridium perfringens [Lee 2017]
- expressed in Escherichia coli BL21 Star (DE3) cells; Treponema denticola [Kurniyati 2013]
- expressed in Escherichia coli BL21(DE3) cells; Pseudomonas aeruginosa, Streptococcus pneumoniae, Corynebacterium diphtheriae, Aspergillus fumigatus, Bacteroides thetaiotaomicron, Homo sapiens, Bacteroides fragilis, Akkermansia muciniphila [Hsiao 2009, Kim 2010, Yeung 2013, Park 2013, Hunter 2018, Guo 2018, Huang 2015]
- expressed in Escherichia coli BL21(DE3) cells, the recombinant enzyme does not show any sialidase activity with the standard fluorogenic sialic-acid-based substrate; Pseudomonas aeruginosa [Xu 2009]
- expressed in Escherichia coli BL21(lambdaDE3) cells; Bifidobacterium bifidum [Ashida 2018]
- expressed in Escherichia coli KRX cells; Porcine orthorubulavirus [Cuevas-Romero 2016]
- expressed in Escherichia coli strain JM109; Homo sapiens, Trypanosoma cruzi [Arioka 2010]
- expressed in Expi293F cells; influenza A virus H5N1, influenza A virus H1N1 [Prevato 2015]
- expressed in HEK-293 cells; Oryzias latipes, Oreochromis niloticus [Shiozaki 2014, Chigwechokha 2014]
- expressed in HEK-293 T cells; Homo sapiens [Hata 2015]
- expressed in MDCK cells; influenza A virus H1N1 [Lloren 2019]
- expressed in Pichia pastoris; Trypanosoma rangeli [Zeuner 2014]
- expressed in Sf9 insect cells; Homo sapiens [Bonten 2009]
- expressed in SK-N-BE neuroblastoma cells; Homo sapiens [Bigi 2013]
- expression as glutathione-S-transferase fusion protein in Escherichia coli; Cricetulus griseus [Burg 2001]
- expression cloning strategy to isolate the sialidase. The clone encodes a 990-amino-acid 104 kDa open-reading-frame protein containing three domains: an N-terminal catalytic domain, a linker domain with an immunoglobulin-like fold and a C-terminal domain of unknown function. Expression in Escherichia coli indicates that the sialidase promoter is active in Escherichia coli. Overexpression in Escherichia coli resulted in several truncated forms. 54 kDa truncated variant is generated, expressed and purified; Paenarthrobacter ureafaciens [Christensen 2005]
- expression in COS-7 cells; Homo sapiens [Bigi 2010]
- expression in Escherichia coli; Clostridium tertium, Clostridium perfringens, Homo sapiens [Grobe 1998, Roggentin 1995, Roggentin 1992, Ha 2004, Frank 2008]
- expression in Pichia pastoris; Trypanosoma cruzi [Fontanella 2008]
- expression in SF21 cells; influenza A virus [Wu 2009]
- expression in Sf9 and Hi5 cells; unidentified influenza virus [Zhu 2008]
- expression of H5 hemagglutinin and N1 neuraminidase in laryngotracheitis virus; unidentified influenza virus [Pavlova 2009]
- expression of His-tagged viral neuraminidase in wild-type Pichia pastoris strain GS115, an alpha-1,6-mannosyltransferase (och1)-defective Pichia pastoris mutant strain, and in Escherichia coli, resulting in a hyper-glycosylated, a low-glycosylated, and a non-glycosylated enzyme, respectively; influenza A virus [Yang 2011]
- expression of recombinant enzyme in Trichoplusia ni insect cells via baculoirus infection, subcloning in Escherichia coli DH5alpha; influenza A virus [Chou 2000]
- fusion of gene encoding the neuraminidase N1 head domain residues 63-449 with the Saccharomyces cerevisiae alpha-factor secretion signal and expression in Pichia pastoris; unidentified influenza virus [Yongkiettrakul 2009]
- gene nanB, DNA and amino acid sequence determination and analysis, expression in Escherichia coli of the gene rendering the recombinant cells capable of utilizing several sialoconjugates when grown on a minimal medium with these conjugates as sole carbon source; Pasteurella multocida [Mizan 2000]
- gene neu-1 located in the major histocompatibility complex locus, expression of wild-type and mutant in COS-7 cells; Homo sapiens [Lukong 2001]
- gene TS1, DNA and amino acid sequence determination and analysis, sequence comparisons; Trypanosoma congolense [Kim 2011]
- genes nanH, DNA and amino acid sequence determination and analysis, expression in Escherichia coli of the gene rendering the recombinant cells capable of utilizing several sialoconjugates when grown on a minimal medium with these conjugates as sole carbon source; Pasteurella multocida [Mizan 2000]
- isozyme NEU2, DNA and amino acid sequence determination and analysis, overexpression as soluble active enzyme in Escherichia coli; Homo sapiens [Li 2011a]
- isozymes Neu-1 and Neu-3, DNA sequence determination and analysis, expression of the enzymes in COS-7 cells, stably in JURKAT cells, and as His-tagged proteins in Spodoptera frugiperda Sf9 insect cells; Homo sapiens [Wang 2004]

Enzyme: EC 3.2.1.18: exo-alpha-sialidase.

References:
[Teufel 1989] Teufel, M.; Roggentin, P.; Schauer, R. Properties of sialidase isolated from Actinomyces viscosus DSM 43798 (1989), Biol. Chem. Hoppe-Seyler, 370, 435-443.
[Barnes 1987] Barnes, J.A.; Allan T.M. Characterization of Sendai virus neuraminidase activity (1987), Enzyme Microb. Technol., 6, 553-558.
[Baricos 1986] Baricos, W.H.; Cortez-Schwartz, S.; Shah, S.V. Renal neuraminidase: characterization in normal rat kidney and measurement in experimentally induced nephrotic syndrome (1986), Biochem. J., 239, 705-710.
[Michalski 1986] Michalski, J.C.; Corfield, A.P.; Schauer, R. Properties of human liver lysosomal sialidase (1986), Biol. Chem. Hoppe-Seyler, 367, 715-722.
[Miyagi 1986] Miyagi, T.; Tsuiki, S. Purification and characterization of cytosolic sialidase from rat liver (1986), J. Biol. Chem., 260, 6710-6716.
[Miyagi 1984] Miyagi, T.; Tsuiki, S. Rat liver lysosomal sialidase: solubilization, substrate specificity and comparison with the cytosolic sialidase (1984), Eur. J. Biochem., 141, 75-81.
[Meyer 1981] Meyer, D.M.; Lemmonier, M.; Bourrillon, R. Human liver neuraminidase (1981), Biochem. Biophys. Res. Commun., 103, 1302-1309.
[Leprat 1980] Leprat, R.; Michel-Briand, Y. Extracellular neuraminidase production by a strain of Pseudomonas aeruginosa isolated from cystic fibrosis (1980), Ann. Microbiol., 131, 209-222.
[Thomas 1979] Thomas, G.H.; Reynolds, L.W.; Miller, C.S. Characterization of neuraminidase activity of cultured human fibroblasts (1979), Biochim. Biophys. Acta, 568, 39-48.
[Wang 1978] Wang, P.; Tanenbaum, S.W.; Flashner, M. Purification and properties of Arthrobacter neurminidase (1978), Biochim. Biophys. Acta, 523, 170-180.
[Srivastava 1977] Srivastava, P.N.; Abou-Issa, H. Purification and properties of rabbit spermatozoal acrosomal neuraminidase (1977), Biochem. J., 161, 193-200.
[Nees 1975] Nees, S.; Veh, R.W.; Schauer, R.; Ehrlich, K. Purification and characterization of neuraminidase from Clostridium perfringens (1975), Hoppe-Seyler's Z. Physiol. Chem., 356, 1027-1042.
[Preti 1974] Preti, A.; Lombardo, A.; Cestaro, B.; Zambotti, S.; Tettamanti, G. Studies on brain membrane-bound neuraminidase (1974), Biochim. Biophys. Acta, 350, 406-414.
[Tallman J.F.; Brady 1973] Tallman J.F.; Brady, R.O. The purification and properties of a mammalian neuraminidase (sialidase) (1973), Biochim. Biophys. Acta, 293, 434-443.
[Tanenbaum 1970] Tanenbaum, S.W.; Gulbinsky, J.; Katz, M.; Sun, S.C. Separation, purification and some properties of pneumococcal neuraminidase isoenzymes (1970), Biochim. Biophys. Acta, 198, 242-254.
[Gatt 1969] Gatt, S.; Leibovitz, Z. Neuraminidase from calf brain (1969), Methods Enzymol., 14, 149-152.
[Rafelson Jr 1966] Rafelson Jr, M.E.; Gold, S.; Priede, I. Neuraminidase (sialidase) from influenza virus (1966), Methods Enzymol., 8, 677-680.
[Cassidy 1966] Cassidy, J.T.; Jourdian, G.W.; Roseman, S. Sialidase from Clostridium perfringens (1966), Methods Enzymol., 8, 680-685.
[Chou 1994] Chou, M.Y.; Li, S.C.; Kiso, M.; Hasegawa, A.; Li, Y.T. Purification and characterization of sialidase L, a NeuAc alpha(2-3)Gal-specific sialidase (1994), J. Biol. Chem., 269, 18821-18826.
[Waters 1994] Waters, P.J.; Corfield, A.P.; Eisenthal, R.; Pennok, C.A. Freeze-stable sialidase activity in human leucocytes: substrate specificity, inhibitor susceptibility, detergent requirements and subcellular localization (1994), Biochem. J., 301, 777-784.
[Chen 1994] Chen, X.G.; Nagai, T.; Yamada, H. Sialidase in rabbit blood (1994), Eur. J. Biochem., 221, 655-664.
[Miyagi 1999] Miyagi, T.; Wada, T.; Iwamatsu, A.; Hata, K.; Yoshikawa, Y.; Tokuyama, S.; Sawada, M. Molecular cloning and characterization of a plasma membrane-associated sialidase specific for gangliosides (1999), J. Biol. Chem., 274, 5004-5011.
[Grobe 1998] Grobe, K.; Sartori, B.; Traving, C.; Schauer, R.; Roggentin, P. Enzymatic and molecular properties of the Clostridium tertium sialidase (1998), J. Biochem., 124, 1101-1110.
[Roggentin 1995] Roggentin, P.; Kleineidam, R.G.; Schauer, R. Diversity in the properties of two sialidase isoenzymes produced by Clostridium perfringens spp. (1995), Biol. Chem. Hoppe-Seyler, 376, 569-575.
[Hata 1998] Hata, K.; Wada, T.; Hasegawa, A.; Kiso, M.; Miyagi, T. Purification and characterization of a membrane-associated ganglioside sialidase from bovine brain (1998), J. Biochem., 123, 899-905.
[Tanaka 1992] Tanaka, H.; Ito, F.; Iwasaki, T. Purification and characterization of sialidase from Bacteroides fragilis SBT3182 (1992), Biochem. Biophys. Res. Commun., 189, 524-529.
[Babal 1995] Babal, P.; Pindak, F.F. Purification and basic characteristics of sialidase from Tritrichomonas mobilensis (1995), Folia Biol. (Praha), 41, 319-330.
[Warner 1993] Warner, T.G.; Chang, J.; Ferrari, J.; Harris, R.; McNerney, T.; Bennett, G.; Burnier, J.; Sliwkowski, M.B. Isolation and properties of a soluble sialidase from the culture fluid of chinese hamster ovary cells (1993), Glycobiology, 3, 455-463.
[Roggentin 1992] Roggentin, T.; Kleineidam, R.G.; schauer, R.; Roggentin, P. Effects of site-specific mutations on the enzymatic properties of a sialidase from Clostridium perfringens (1992), Glycoconj. J., 9, 235-240.
[Katinger 2004a] Katinger, D.; Romanova, J.; Ferko, B.; Fekete, H.; Egorov, A. Effect of a single mutation in neuraminidase on the properties of Influenza B virus isolates (2004), Arch. Virol., 149, 173-181.
[Wang 2004] Wang, P.; Zhang, J.; Bian, H.; Wu, P.; Kuvelkar, R.; Kung, T.T.; Crawley, Y.; Egan, R.W.; Billah, M.M. Induction of lysosomal and plasma membrane-bound sialidases in human T-cells via T-cell receptor (2004), Biochem. J., 380, 425-433.
[Burg 2001] Burg, M.; Muthing, J. Characterization of cytosolic sialidase from Chinese hamster ovary cells: part I: cloning and expression of soluble sialidase in Escherichia coli (2001), Carbohydr. Res., 330, 335-346.
[Iriyama 2000] Iriyama, N.; Takeuchi, N.; Shiraishi, T.; Izumi, K.; Sawada, M.T.; Takahashi, N.; Furuhata, K.; Ogura, H.; Uda, Y. Enzymatic properties of sialidase from the ovary of the starfish, Asterina pectinifera (2000), Comp. Biochem. Physiol. B, 126, 561-569.
[Chou 2000] Chou, D.T.H.; Watson, J.N.; Scholte, A.A.; Borgford, T.J.; Bennet, A.J. Effect of neutral pyridine leaving groups on the mechanisms of influenza type A viral sialidase-catalyzed and spontaneous hydrolysis reactions of alpha-D-N-acetylneuraminides (2000), J. Am. Chem. Soc., 122, 8357-8364.
[Mizan 2000] Mizan, S.; Henk, A.; Stallings, A.; Maier, M.; Lee, M.D. Cloning and characterization of sialidases with 2-6' and 2-3' sialyl lactose specificity from Pasteurella multocida (2000), J. Bacteriol., 182, 6874-6883.
[Lukong 2001] Lukong, K.E.; Seyrantepe, V.; Landry, K.; Trudel, S.; Ahmad, A.; Gahl, W.A.; Lefrancois, S.; Morales, C.R.; Pshezhetsky, A.V. Intracellular distribution of lysosomal sialidase is controlled by the internalization signal in its cytoplasmic tail (2001), J. Biol. Chem., 276, 46172-46181.
[Papini 2004] Papini, N.; Anastasia, L.; Tringali, C.; Croci, G.; Bresciani, R.; Yamaguchi, K.; Miyagi, T.; Preti, A.; Prinetti, A.; Prioni, S.; Sonnino, S.; Tettamanti, G.; Venerando, B.; Monti, E. The plasma membrane-associated sialidase MmNEU3 modifies the ganglioside pattern of adjacent cells supporting its involvement in cell-to-cell interactions (2004), J. Biol. Chem., 279, 16989-16995.
[Amaya 2004] Amaya, M.F.; Watts, A.G.; Damager, I.; Wehenkel, A.; Nguyen, T.; Buschiazzo, A.; Paris, G.; Frasch, A.C.; Withers, S.G.; Alzari, P.M. Structural insights into the catalytic mechanism of Trypanosoma cruzi trans-sialidase (2004), Structure, 12, 775-784.
[Newstead 2004] Newstead, S.; Chien, C.H.; Taylor, M.; Taylor, G. Crystallization and atomic resolution X-ray diffraction of the catalytic domain of the large sialidase, nanI, from Clostridium perfringens (2004), Acta Crystallogr. Sect. D, 60, 2063-2066.
[Christensen 2005] Christensen, S.; Egebjerg, J. Cloning, expression and characterization of a sialidase gene from Arthrobacter ureafaciens (2005), Biotechnol. Appl. Biochem., 41, 225-231.
[Tringali 2004] Tringali, C.; Papini, N.; Fusi, P.; Croci, G.; Borsani, G.; Preti, A.; Tortora, P.; Tettamanti, G.; Venerando, B.; Monti, E. Properties of recombinant human cytosolic sialidase HsNEU2: The enzyme hydrolyzes monomerically dispersed GM1 ganglioside molecules (2004), J. Biol. Chem., 279, 3169-3179.
[Chavas 2005] Chavas, L.M.; Tringali, C.; Fusi, P.; Venerando, B.; Tettamanti, G.; Kato, R.; Monti, E.; Wakatsuki, S. Crystal structure of the human cytosolic sialidase Neu2. Evidence for the dynamic nature of substrate recognition (2005), J. Biol. Chem., 280, 469-475.
[Watts 2006] Watts, A.G.; Oppezzo, P.; Withers, S.G.; Alzari, P.M.; Buschiazzo, A. Structural and kinetic analysis of two covalent sialosyl-enzyme intermediates on Trypanosoma rangeli sialidase (2006), J. Biol. Chem., 281, 4149-4155.
[Ha 2004] Ha, K.T.; Lee, Y.C.; Cho, S.H.; Kim, J.K.; Kim, C.H. Molecular characterization of membrane type and ganglioside-specific sialidase (Neu3) expressed in E. coli (2004), Mol. Cell, 17, 267-273.
[Smith 2006] Smith, B.J.; Huyton, T.; Joosten, R.P.; McKimm-Breschkin, J.L.; Zhang, J.G.; Luo, C.S.; Lou, M.Z.; Labrou, N.E.; Garrett, T.P. Structure of a calcium-deficient form of influenza virus neuraminidase: implications for substrate binding (2006), Acta Crystallogr. Sect. D, 62, 947-952.
[Magesh 2006] Magesh, S.; Suzuki, T.; Miyagi, T.; Ishida, H.; Kiso, M. Homology modeling of human sialidase enzymes NEU1, NEU3 and NEU4 based on the crystal structure of NEU2: hints for the design of selective NEU3 inhibitors (2006), J. Mol. Graph. Model., 25, 196-207.
[Yoshizumi 2007] Yoshizumi, S.; Suzuki, S.; Hirai, M.; Hinokio, Y.; Yamada, T.; Yamada, T.; Tsunoda, U.; Aburatani, H.; Yamaguchi, K.; Miyagi, T.; Oka, Y. Increased hepatic expression of ganglioside-specific sialidase, NEU3, improves insulin sensitivity and glucose tolerance in mice (2007), Metab. Clin. Exp., 56, 420-429.
[Zhu 2008] Zhu, X.; Xu, X.; Wilson, I.A. Structure determination of the 1918 H1N1 neuraminidase from a crystal with lattice-translocation defects (2008), Acta Crystallogr. Sect. D, D64, 843-850.
[Xu 2008] Xu, G.; Li, X.; Andrew, P.W.; Taylor, G.L. Structure of the catalytic domain of Streptococcus pneumoniae sialidase NanA (2008), Acta Crystallogr. Sect. F, 64, 772-775.
[Wu 2009] Wu, Z.L.; Ethen, C.; Hickey, G.E.; Jiang, W. Active 1918 pandemic flu viral neuraminidase has distinct N-glycan profile and is resistant to trypsin digestion (2009), Biochem. Biophys. Res. Commun., 379, 749-753.
[Demir 2009] Demir, O.; Roitberg, A. Modulation of catalytic function by differential plasticity of an active site: case study of Trypanosoma cruzi trans-sialidase and Trypanosoma rangeli sialidase (2009), Biochemistry, 48, 3398-3406.
[Newstead 2008] Newstead, S.L.; Potter, J.A.; Wilson, J.C.; Xu, G.; Chien, C.H.; Watts, A.G.; Withers, S.G.; Taylor, G.L. The structure of Clostridium perfringens NanI sialidase and its catalytic intermediates (2008), J. Biol. Chem., 283, 9080-9088.
[Connaris 2009] Connaris, H.; Crocker, P.R.; Taylor, G.L. Enhancing the receptor affinity of the sialic acid-binding domain of Vibrio cholerae sialidase through multivalency (2009), J. Biol. Chem., 284, 7339-7351.
[Yongkiettrakul 2009] Yongkiettrakul, S.; Boonyapakron, K.; Jongkaewwattana, A.; Wanitchang, A.; Leartsakulpanich, U.; Chitnumsub, P.; Eurwilaichitr, L.; Yuthavong, Y. Avian influenza A/H5N1 neuraminidase expressed in yeast with a functional head domain (2009), J. Virol. Methods, 156, 44-51.
[Collins 2008] Collins, P.J.; Haire, L.F.; Lin, Y.P.; Liu, J.; Russell, R.J.; Walker, P.A.; Skehel, J.J.; Martin, S.R.; Hay, A.J.; Gamblin, S.J. Crystal structures of oseltamivir-resistant influenza virus neuraminidase mutants (2008), Nature, 453, 1258-1261.
[Frank 2008] Frank, J.E.; Thompson, V.P.; Brown, M.P.; Sandy, J.D. Removal of O-linked and N-linked oligosaccharides is required for optimum detection of NITEGE neoepitope on ADAMTS4-digested fetal aggrecans: implications for specific N-linked glycan-dependent aggrecanolysis at Glu373-Ala374 (2008), Osteoarthritis Cartilage, 17, 777-781.
[Malaisree 2008] Malaisree, M.; Rungrotmongkol, T.; Decha, P.; Intharathep, P.; Aruksakunwong, O.; Hannongbua, S. Understanding of known drug-target interactions in the catalytic pocket of neuraminidase subtype N1 (2008), Proteins, 71, 1908-1918.
[Fontanella 2008] Fontanella, G.H.; De Vusser, K.; Laroy, W.; Daurelio, L.; Nocito, A.L.; Revelli, S.; Contreras, R. Immunization with an engineered mutant trans-sialidase highly protects mice from experimental Trypanosoma cruzi infection: a vaccine candidate (2008), Vaccine, 26, 2322-2334.
[Pavlova 2009] Pavlova, S.P.; Veits, J.; Keil, G.M.; Mettenleiter, T.C.; Fuchs, W. Protection of chickens against H5N1 highly pathogenic avian influenza virus infection by live vaccination with infectious laryngotracheitis virus recombinants expressing H5 hemagglutinin and N1 neuraminidase (2009), Vaccine, 27, 773-785.
[Hsiao 2009] Hsiao, Y.S.; Parker, D.; Ratner, A.J.; Prince, A.; Tong, L. Crystal structures of respiratory pathogen neuraminidases (2009), Biochem. Biophys. Res. Commun., 380, 467-471.
[Arioka 2010] Arioka, S.; Sakagami, M.; Uematsu, R.; Yamaguchi, H.; Togame, H.; Takemoto, H.; Hinou, H.; Nishimura, S. Potent inhibitor scaffold against Trypanosoma cruzi trans-sialidase (2010), Bioorg. Med. Chem., 18, 1633-1640.
[Bigi 2010] Bigi, A.; Morosi, L.; Pozzi, C.; Forcella, M.; Tettamanti, G.; Venerando, B.; Monti, E.; Fusi, P. Human sialidase NEU4 long and short are extrinsic proteins bound to outer mitochondrial membrane and the endoplasmic reticulum, respectively (2010), Glycobiology, 20, 148-157.
[Kim 2010] Kim, S.; Oh, D.B.; Kwon, O.; Kang, H.A. Identification and functional characterization of the NanH extracellular sialidase from Corynebacterium diphtheriae (2010), J. Biochem., 147, 523-533.
[Morley 2009] Morley, T.J.; Willis, L.M.; Whitfield, C.; Wakarchuk, W.W.; Withers, S.G. A new sialidase mechanism: bacteriophage K1F endo-sialidase is an inverting glycosidase (2009), J. Biol. Chem., 284, 17404-17410.
[Bonten 2009] Bonten, E.J.; Campos, Y.; Zaitsev, V.; Nourse, A.; Waddell, B.; Lewis, W.; Taylor, G.; dAzzo, A. Heterodimerization of the sialidase NEU1 with the chaperone protective protein/cathepsin A prevents its premature oligomerization (2009), J. Biol. Chem., 284, 28430-28441.
[Xu 2009] Xu, G.; Ryan, C.; Kiefel, M.J.; Wilson, J.C.; Taylor, G.L. Structural studies on the Pseudomonas aeruginosa sialidase-like enzyme PA2794 suggest substrate and mechanistic variations (2009), J. Mol. Biol., 386, 828-840.
[Kim 2011] Kim, S.; Oh, D.B.; Kang, H.A.; Kwon, O. Features and applications of bacterial sialidases (2011), Appl. Microbiol. Biotechnol., 91, 1-15.
[Warwas 2010] Warwas, M.L.; Yeung, J.H.; Indurugalla, D.; Mooers, A.O.; Bennet, A.J.; Moore, M.M. Cloning and characterization of a sialidase from the filamentous fungus, Aspergillus fumigatus (2010), Glycoconj. J., 27, 533-548.
[Estevez 2011] Estevez, C.; King, D.J.; Luo, M.; Yu, Q. A single amino acid substitution in the haemagglutinin-neuraminidase protein of Newcastle disease virus results in increased fusion promotion and decreased neuraminidase activities without changes in virus pathotype (2011), J. Gen. Virol., 92, 544-551.
[Yang 2011] Yang, Y.; Chang, S.; Gong, X.; Wu, J.; Liu, B. Expression, purification and characterization of low-glycosylation influenza neuraminidase in alpha-1,6-mannosyltransferase defective Pichia pastoris (2011), Mol. Biol. Rep., 39, 857-864.
[Li 2011a] Li, Y.; Cao, H.; Yu, H.; Chen, Y.; Lau, K.; Qu, J.; Thon, V.; Sugiarto, G.; Chen, X. Identifying selective inhibitors against the human cytosolic sialidase NEU2 by substrate specificity studies (2011), Mol. Biosyst., 7, 1060-1072.
[Yeung 2013] Yeung, J.H.; Telford, J.C.; Shidmoossavee, F.S.; Bennet, A.J.; Taylor, G.L.; Moore, M.M. Kinetic and structural evaluation of selected active site mutants of the Aspergillus fumigatus KDNase (sialidase) (2013), Biochemistry, 52, 9177-9186.
[Park 2013] Park, K.H.; Kim, M.G.; Ahn, H.J.; Lee, D.H.; Kim, J.H.; Kim, Y.W.; Woo, E.J. Structural and biochemical characterization of the broad substrate specificity of Bacteroides thetaiotaomicron commensal sialidase (2013), Biochim. Biophys. Acta, 1834, 1510-1519.
[Wu 2013] Wu, Y.; Bi, Y.; Vavricka, C.J.; Sun, X.; Zhang, Y.; Gao, F.; Zhao, M.; Xiao, H.; Qin, C.; He, J.; Liu, W.; Yan, J.; Qi, J.; Gao, G.F. Characterization of two distinct neuraminidases from avian-origin human-infecting H7N9 influenza viruses (2013), Cell Res., 23, 1347-1355.
[Zeuner 2014] Zeuner, B.; Luo, J.; Nyffenegger, C.; Aumala, V.; Mikkelsen, J.D.; Meyer, A.S. Optimizing the biocatalytic productivity of an engineered sialidase from Trypanosoma rangeli for 3-sialyllactose production (2014), Enzyme Microb. Technol., 55, 85-93.
[Shiozaki 2014] Shiozaki, K.; Ryuzono, S.; Matsushita, N.; Ikeda, A.; Takeshita, K.; Chigwechokha, P.K.; Komatsu, M.; Miyagi, T. Molecular cloning and biochemical characterization of medaka (Oryzias latipes) lysosomal neu4 sialidase (2014), Fish Physiol. Biochem., 40, 1461-1472.
[Chigwechokha 2014] Chigwechokha, P.K.; Komatsu, M.; Itakura, T.; Shiozaki, K. Nile Tilapia Neu3 sialidases: molecular cloning, functional characterization and expression in Oreochromis niloticus (2014), Gene, 552, 155-164.
[Bigi 2013] Bigi, A.; Tringali, C.; Forcella, M.; Mozzi, A.; Venerando, B.; Monti, E.; Fusi, P. A proline-rich loop mediates specific functions of human sialidase NEU4 in SK-N-BE neuronal differentiation (2013), Glycobiology, 23, 1499-1509.
[Kurniyati 2013] Kurniyati, K.; Zhang, W.; Zhang, K.; Li, C. A surface-exposed neuraminidase affects complement resistance and virulence of the oral spirochaete Treponema denticola (2013), Mol. Microbiol., 89, 842-856.
[Mozzi 2012] Mozzi, A.; Mazzacuva, P.; Zampella, G.; Forcella, M.E.; Fusi, P.A.; Monti, E. Molecular insight into substrate recognition by human cytosolic sialidase NEU2 (2012), Proteins, 80, 1123-1132.
[Sultana 2014] Sultana, I.; Yang, K.; Getie-Kebtie, M.; Couzens, L.; Markoff, L.; Alterman, M.; Eichelberger, M.C. Stability of neuraminidase in inactivated influenza vaccines (2014), Vaccine, 32, 2225-2230.
[Hunter 2018] Hunter, C.D.; Khanna, N.; Richards, M.R.; Rezaei Darestani, R.; Zou, C.; Klassen, J.S.; Cairo, C.W. Human neuraminidase isoenzymes show variable activities for 9-O-acetyl-sialoside substrates (2018), ACS Chem. Biol., 13, 922-932 .
[Guo 2018] Guo, L.; Chen, X.; Xu, L.; Xiao, M.; Lu, L. Enzymatic synthesis of 6-sialyllactose, a dominant sialylated human milk oligosaccharide, by a novel exo-alpha-sialidase from Bacteroides fragilis NCTC9343 (2018), Appl. Environ. Microbiol., 84, e00071-18 .
[Lee 2017] Lee, Y.; Youn, H.S.; Lee, J.G.; An, J.Y.; Park, K.R.; Kang, J.Y.; Ryu, Y.B.; Jin, M.S.; Park, K.H.; Eom, S.H. Crystal structure of the catalytic domain of Clostridium perfringens neuraminidase in complex with a non-carbohydrate-based inhibitor, 2-(cyclohexylamino)ethanesulfonic acid (2017), Biochem. Biophys. Res. Commun., 486, 470-475 .
[Ashida 2018] Ashida, H.; Tanigawa, K.; Kiyohara, M.; Katoh, T.; Katayama, T.; Yamamoto, K. Bifunctional properties and characterization of a novel sialidase with esterase activity from Bifidobacterium bifidum (2018), Biosci. Biotechnol. Biochem., 82, 2030-2039 .
[Hata 2015] Hata, K.; Tochigi, T.; Sato, I.; Kawamura, S.; Shiozaki, K.; Wada, T.; Takahashi, K.; Moriya, S.; Yamaguchi, K.; Hosono, M.; Miyagi, T. Increased sialidase activity in serum of cancer patients Identification of sialidase and inhibitor activities in human serum (2015), Cancer Sci., 106, 383-389 .
[Huang 2015] Huang, K.; Wang, M.M.; Kulinich, A.; Yao, H.L.; Ma, H.Y.; Martinez, J.E.; Duan, X.C.; Chen, H.; Cai, Z.P.; Flitsch, S.L.; Liu, L.; Voglmeir, J. Biochemical characterisation of the neuraminidase pool of the human gut symbiont Akkermansia muciniphila (2015), Carbohydr. Res., 415, 60-65 .
[Lloren 2019] Lloren, K.K.S.; Kwon, J.J.; Choi, W.S.; Jeong, J.H.; Ahn, S.J.; Choi, Y.K.; Baek, Y.H.; Song, M.S. In vitro and in vivo characterization of novel neuraminidase substitutions in influenza A(H1N1)pdm09 virus identified using laninamivir-mediated in vitro selection (2019), J. Virol., 93, e01825-18.
[Prevato 2015] Prevato, M.; Ferlenghi, I.; Bonci, A.; Uematsu, Y.; Anselmi, G.; Giusti, F.; Bertholet, S.; Legay, F.; Telford, J.L.; Settembre, E.C.; Maione, D.; Cozzi, R. Expression and characterization of recombinant, tetrameric and enzymatically active influenza neuraminidase for the setup of an enzyme-linked lectin-based assay (2015), PLoS ONE, 10, e0135474 .
[Cuevas-Romero 2016] Cuevas-Romero, J.S.; Rivera-Benitez, J.F.; Hernandez-Baumgarten, E.; Hernandez-Jauregui, P.; Vega, M.; Blomstroem, A.L.; Berg, M.; Baule, C. Cloning, expression and characterization of potential immunogenic recombinant hemagglutinin-neuraminidase protein of Porcine rubulavirus (2016), Protein Expr. Purif., 128, 1-7 .
[Pokorna 2018] Pokorna, J.; Pachl, P.; Karlukova, E.; Hejdanek, J.; Rezacova, P.; Machara, A.; Hudlicky, J.; Konvalinka, J.; Kozisek, M. Kinetic, Thermodynamic, and structural analysis of drug resistance mutations in neuraminidase from the 2009 pandemic Influenza virus (2018), Viruses, 10, E339 .